Kinetic measurements of one enzymatic reaction
Aspergillus niger: hexokinase (EC 2.7.1.1), hxk (O93964). Source: Characterization and regulatory properties of a single hexokinase from the citric acid accumulating fungus Aspergillus niger (PMID 8031843).
  - forward direction; tissue mycelium; rate law Michaelis-Menten; pH 7.6, 30 °C; Vmax 0.0006167 mol s^-1 g^-1, concentration(ATP) 0.0007 M, Km(Fructose) 0.029 ± 0.0045 M
Brugia malayi: hexokinase (EC 2.7.1.1), Bm4678 (Q56VN6). Source: Molecular cloning and characterization of Brugia malayi hexokinase (PMID 18499511).
  - forward direction; rate law Michaelis-Menten; recombinant; pH 7.6, 25 °C; concentration(unknown compound) 0.01 to 0.02 mg/ml, Km(Fructose) 0.075 ± 0.0003 M, concentration(Fructose) 4e-05 M, concentration(ATP) 0.01 M
Fusobacterium mortiferum: fructokinase (EC 2.7.1.4).
  - forward direction; rate law Michaelis-Menten; pH 7, 22 °C; Km(Fructose) 0.0004 M, concentration(Mg2+) 0.01 M, Vmax 0.001233 mol s^-1 g^-1, concentration(Fructose) 0 to 0.01 M, concentration(ATP) 0.005 M
  - forward direction; rate law Michaelis-Menten; pH 7, 22 °C; concentration(Fructose) 0.01 M, concentration(Mg2+) 0.01 M, Km(ATP) 0.0001 M, concentration(ATP) 0 to 0.005 M
  - forward direction; rate law Michaelis-Menten; pH 7, 22 °C; concentration(ATP) 0.005 M, concentration(Fructose) 0.01 M, concentration(Mg2+) 0 to 0.01 M, Km(Mg2+) 0.0018 M
Homo sapiens: hexokinase (EC 2.7.1.1).
  - forward direction; pH 7.2, 37 °C; concentration(ATP) 0.005 M, Km(Fructose) 0.012 ± 0.0015 M
Homo sapiens: hexokinase (EC 2.7.1.1), HK1 (P19367). Source: Hereditary nonspherocytic hemolytic anemia due to a new hexokinase variant with reduced stability (PMID 4027385).
  - forward direction; tissue erythrocyte; pH 7.2, 37 °C; concentration(ATP) 0.005 M, Km(Fructose) 0.01 ± 0.0015 M
Leishmania mexicana: hexokinase (EC 2.7.1.1), HK (Q4VT68). Source: Purification and characterization of hexokinase from Leishmania mexicana (PMID 17061112).
  - forward direction; tissue promastigote; rate law Michaelis-Menten; pH 8.5; concentration(Fructose) 1.7e-05 to 0.0002 M, Km(Fructose) 0.000142 M, concentration(ATP) 0.002 M
Pisum sativum: fructokinase (EC 2.7.1.4). Source: Kinetic studies of fructokinase I of pea seeds (PMID 6091556).
  - forward direction; tissue seed; cofactor Mg2+; rate law Uncompetitive substrate inhibition; pH 8, 30 °C; Ki(ATP) 0.0243 ± 0.0025 M, Km(Fructose) 0.000103 ± 1.3e-05 M, concentration(ATP) 0.0004 to 0.04 M, Kd(ATP) 6.5e-05 ± 0.00015 M, Vmax 1.08 ± 0.046, Km(ATP) 3.3e-05 ± 4.6e-05 M, concentration(Fructose) 5e-05 to 0.0001 M, concentration(Mg2+) 0.0005 M
  - forward direction; tissue seed; cofactor Mg2+; rate law Hypberbolic noncompetitive substrate inhibition; pH 8, 30 °C; Ki(Fructose) 0.00102 ± 0.0002 M, Ki(Fructose) 0.0192 ± 0.0039 M, Vmax 1.29 ± 0.17, concentration(ATP) 5e-05 to 0.0002 M, Kd(ATP) 0.033 ± 0.017, Ki(Fructose) 0.00221 ± 0.00084 M, concentration(Mg2+) 0.0005 M, concentration(Fructose) 0.00011 to 0.01 M, Km(ATP) 4.9e-05 ± 1.6e-05 M, Km(Fructose) 0.000105 ± 2.9e-05 M
  - forward direction; tissue seed; inhibited by Mg2+; rate law Uncompetitive inhibition; pH 8, 30 °C; Ki(Mg2+) 0.0056 ± 0.0004 M, concentration(Fructose) 0.00012 M, concentration(ATP) 5e-05 to 0.0001 M, Km(ATP) 4.7e-05 ± 1.5e-05 M, Vmax 1.833e-05 ± 1e-06 mol s^-1 g^-1, Km(Fructose) 0.000103 ± 1.1e-05 M, Ki(Mg2+) 0.0104 ± 0.0004 M, concentration(Mg2+) 0.0005 to 0.005 M
  - forward direction; tissue seed; inhibited by beta,gamma-Methylene ATP; cofactor Mg2+; rate law Competitive inhibition; pH 8, 30 °C; Vmax 1.833e-05 ± 1e-06 mol s^-1 g^-1, Ki(beta,gamma-Methylene ATP) 2.1e-05 ± 1e-06 M, concentration(beta,gamma-Methylene ATP) 0 to 0.0001 M, concentration(ATP) 5e-05 to 0.0002 M, concentration(Fructose) 0.00012 M, Km(ATP) 4.7e-05 ± 1.5e-05 M
  - forward direction; tissue seed; inhibited by beta,gamma-Methylene ATP; cofactor Mg2+; rate law Noncompetitive inhibition; pH 8, 30 °C; concentration(beta,gamma-Methylene ATP) 0 to 0.00015 M, Vmax 1.833e-05 ± 1e-06 mol s^-1 g^-1, Ki(beta,gamma-Methylene ATP) 1.1e-05 ± 3e-06 M, concentration(ATP) 0.00012 M, concentration(Fructose) 5e-05 to 0.0002 M, Ki(beta,gamma-Methylene ATP) 3.5e-05 ± 1.7e-05 M, Km(Fructose) 0.000103 ± 1.1e-05 M
  - forward direction; tissue seed; inhibited by L-Sorbose; cofactor Mg2+; rate law Competitive inhibition; pH 8, 30 °C; concentration(ATP) 0.00012 M, concentration(Fructose) 5e-05 to 0.0002 M, Km(Fructose) 0.000103 ± 1.1e-05 M, Vmax 1.833e-05 ± 1e-06 mol s^-1 g^-1, concentration(L-Sorbose) 0 to 0.1 M, Ki(L-Sorbose) 0.0085 ± 0.0013 M
  - forward direction; tissue seed; inhibited by L-Sorbose; cofactor Mg2+; rate law Uncompetitive inhibition; pH 8, 30 °C; concentration(Fructose) 0.0001 M, Vmax 1.833e-05 ± 1e-06 mol s^-1 g^-1, Ki(L-Sorbose) 0.0081 ± 0.0005 M, concentration(ATP) 5e-05 to 0.0002 M, concentration(L-Sorbose) 0 to 0.1 M, Km(ATP) 4.7e-05 ± 1.5e-05 M
  - forward direction; tissue seed; cofactor Mg2+; rate law Noncompetitive product inhibition; pH 8, 30 °C; concentration(ADP) 0 to 0.002 M, Vmax 1.833e-05 ± 1e-06 mol s^-1 g^-1, Km(ATP) 4.7e-05 ± 1.5e-05 M, Ki(ADP) 0.000423 ± 5.8e-05 M, concentration(ATP) 5e-05 to 0.0002 M, Ki(ADP) 0.00103 ± 0.00013 M, concentration(Fructose) 0.00012 M
  - forward direction; tissue seed; cofactor Mg2+; rate law Hyperbolic noncompetitive product inhibition; pH 8, 30 °C; Km(ATP) 4.7e-05 ± 1.5e-05 M, Ki(ADP) 0.00062 ± 8.9e-05 M, concentration(ATP) 5e-05 to 0.0002 M, Vmax 1.833e-05 ± 1e-06 mol s^-1 g^-1, Kd(ADP) 0.00443 ± 0.00099 M, concentration(ADP) 0 to 0.002 M, Ki(ADP) 0.000348 ± 6.1e-05 M, concentration(Fructose) 0.00012 M
  - forward direction; tissue seed; cofactor Mg2+; rate law Noncompetitive product inhibition; pH 8, 30 °C; concentration(ADP) 0 to 0.002 M, Vmax 1.833e-05 mol s^-1 g^-1, Ki(ADP) 0.000618 ± 4.8e-05 M, Km(Fructose) 0.000103 ± 1.1e-05 M, concentration(ATP) 0.00012 M, concentration(Fructose) 5e-05 to 0.0001 M, Ki(ADP) 0.00226 ± 0.00068 M
  - forward direction; tissue seed; cofactor Mg2+; rate law Hyperbolic noncompetitive product inhibition; pH 8, 30 °C; concentration(ATP) 5e-05 to 0.0002 M, Ki(Fructose 6-phosphate) 0.00307 ± 0.0007 M, Kd(Fructose 6-phosphate) 0.0168 ± 0.0039 M, Km(ATP) 4.7e-05 M, concentration(Fructose) 0.00012 M, Ki(Fructose 6-phosphate) 0.00591 ± 0.00102 M, concentration(Fructose 6-phosphate) 0 to 0.012 M, Vmax 1.833e-05 ± 1e-06 mol s^-1 g^-1
  - forward direction; tissue seed; cofactor Mg2+; rate law Hyperbolic noncompetitive product inhibition; pH 8, 30 °C; concentration(ATP) 0.00012 M, Km(Fructose) 0.000103 ± 1.1e-05 M, concentration(Fructose) 5e-05 to 0.0002 M, Vmax 1.833e-05 ± 1e-06 mol s^-1 g^-1, Kd(Fructose 6-phosphate) 0.0155 ± 0.0012 M, concentration(Fructose 6-phosphate) 0 to 0.012 M, Ki(Fructose 6-phosphate) 0.00162 ± 0.00018 M, Ki(Fructose 6-phosphate) 0.00668 ± 0.001 M
  - forward direction; tissue seed; inhibited by Mg2+; rate law Uncompetitive inhibition; pH 8, 30 °C; Ki(Mg2+) 0.0069 ± 0.0008 M, Km(Fructose) 0.000103 ± 1.1e-05 M, Km(ATP) 4.7e-05 ± 1.5e-05 M, Vmax 1.833e-05 ± 1e-06 mol s^-1 g^-1, Ki(Mg2+) 0.0066 ± 0.0008 M, concentration(Fructose) 5e-05 to 0.0002 M, concentration(Mg2+) 0.0005 to 0.005 M, concentration(ATP) 0.001 M
Saccharomyces cerevisiae: hexokinase (EC 2.7.1.1), HXK1 (P04806). Source: Kinetic and proteomic analyses of S-nitrosoglutathione-treated hexokinase A: consequences for cancer energy metabolism (PMID 17051422).
  - forward direction; rate law Michaelis-Menten; pH 9; Km(Fructose) 0.0029 ± 0.0002 M, Vmax 0.0126 ± 0.0002167 mol s^-1 g^-1, concentration(Fructose) 0.012 to 0.768 M, concentration(ATP) 0.003 M
  - forward direction; inhibited by S-Nitrosoglutathione; rate law Michaelis-Menten; pH 9; Vmax 0.01248 ± 0.0001833 mol s^-1 g^-1, Km(Fructose) 0.0029 ± 0.0003 M, concentration(Fructose) 0.012 to 0.768 M, concentration(ATP) 0.003 M
Saccharomyces cerevisiae: hexokinase (EC 2.7.1.1), HXK1 (P04806). Source: Inhibition and inactivation of glucose-phosphorylating enzymes from Saccharomyces cerevisiae by D-xylose (PMID 3906028).
  - forward direction; pH 7.5, 25 °C; Km(Fructose) 0.00033 M, concentration(ATP) 0.01 M
Saccharomyces cerevisiae: hexokinase (EC 2.7.1.1), HXK2 (P04807). Source: Inhibition and inactivation of glucose-phosphorylating enzymes from Saccharomyces cerevisiae by D-xylose (PMID 3906028).
  - forward direction; pH 7.5, 25 °C; Km(Fructose) 0.00033 M, concentration(ATP) 0.01 M
Solanum tuberosum: fructokinase (EC 2.7.1.4).
  - forward direction; rate law Michaelis-Menten; pH 8.5, 25 °C; concentration(ATP) 0.0024 M, Vmax/Km(Fructose) 1.728 ± 0.06333 katal M^-1 g^-1, Vmax 7.083e-05 ± 2.833e-06 katal g^-1, Km(Fructose) 4.1e-05 ± 3e-06 M, concentration(Fructose) 3.2e-05 to 0.001 M
  - forward direction; rate law Michaelis-Menten; pH 8.5, 25 °C; Vmax 7.833e-05 ± 2.833e-06 katal g^-1, Km(Fructose) 0.000116 ± 8e-05 M, concentration(ATP) 0.0024 M, concentration(Fructose) 3.2e-05 to 0.001 M, Vmax/Km(Fructose) 0.675 ± 0.03167 katal M^-1 g^-1
  - forward direction; rate law Michaelis-Menten; pH 8.5, 25 °C; Km(Fructose) 0.000128 ± 8e-05 M, Vmax/Km(Fructose) 0.495 ± 0.01833 katal M^-1 g^-1, Vmax 6.333e-05 ± 1.5e-06 katal g^-1, concentration(ATP) 0.0024 M, concentration(Fructose) 3.2e-05 to 0.008 M
  - forward direction; rate law Michaelis-Menten; pH 8.5, 25 °C; Vmax/Km(ATP) 0.785 katal M^-1 g^-1, Vmax 6.833e-05 katal g^-1, Km(ATP) 8.7e-05 M, concentration(Fructose) 0.002 M
  - forward direction; rate law Michaelis-Menten; pH 8.5, 25 °C; Vmax 6.167e-05 katal g^-1, Vmax/Km(ATP) 0.2217 katal M^-1 g^-1, Km(ATP) 0.000279 M, concentration(Fructose) 0.002 M
Solanum tuberosum: fructokinase (EC 2.7.1.4), P37829. Source: Purification and Properties of Fructokinase from Developing Tubers of Potato (Solanum tuberosum L.) (PMID 16652943).
  - forward direction; tissue tuber; rate law Michaelis-Menten; pH 8.5, 25 °C; Vmax 7.833e-05 katal g^-1, Vmax/Km(ATP) 1.263 katal M^-1 g^-1, Km(ATP) 6.2e-05 M, concentration(Fructose) 0.002 M
Triticum aestivum: hexokinase (EC 2.7.1.1), Q52QT9. Source: Wheatgerm hexokinase (LII): fluorimetric measurement of the binding of substrates and products (PMID 949981).
  - forward direction; tissue germ; rate law Rapid equilibrium random; pH 7, 18 °C; Km(Fructose) 0.00014 M, Kd(Fructose) 0.00017 M, concentration(unknown compound) 4.8e-06 M, concentration(Fructose) 0.00015 to 0.0008 M

Reaction: ATP + Fructose <-> ADP + Fructose 6-phosphate (SABIO-RK)
MetaNetX Reaction: MNXR151493